PRPSAP1: innate immunity interactions
Curated in InnateDB. Organism: Homo sapiens.

- YWHAE interacts with PRPSAP1 (physical association). anti tag coimmunoprecipitation, epithelial cell, embryonic kidney cell line, PMID 20462248; affinity chromatography technology, PMID 20462248